Pathway figure: Metagenome-Assembled Genomes From Pyropia haitanensis Microbiome Provide Insights Into the Potential Metabolic Functions to the Seaweed
Paper: Metagenome-Assembled Genomes From Pyropia haitanensis Microbiome Provide Insights Into the Potential Metabolic Functions to the Seaweed. Junhao Wang, et al. Front Microbiol. 2022;13:857901. PMC8984609, F4

Caption: Identification of the Nitrogen metabolism pathway. Adapted from KEGG (https://www.kegg.jp/pathway/map00910). Solid black circles indicate chemical compounds. Squares indicate gene names. The red fonts in the square indicates the names of genes identified in the MAGs, and the black fonts indicates genes that were not identified. The arrow indicates the direction of the reaction pathway.
